Type: protein
Organism: Homo sapiens

Targets:
1. [this protein] up-regulates MAPK11 by binding. PMID 17074887
2. [this protein] up-regulates the activity of MAPK14 by binding. PMID 17074887
3. [this protein] acts, with unknown effect, on ABL1 by binding; acting in CDON/[this protein]. PMID 19470755
4. [this protein] acts, with unknown effect, on MAP3K5 by binding; acting in CDON/[this protein]. PMID 22337877
5. [this protein] acts, with unknown effect, on MAP3K7 by binding; acting in CDON/[this protein]. PMID 22337877
6. [this protein] is a component of CDON/[this protein] (complex). PMID 17074887

Regulator: SPAG9
Identifier: O60271
Protein name: C-Jun-amino-terminal kinase-interacting protein 4